CDA2 (SGD:S000004299)
Organism: Saccharomyces cerevisiae S288C
Type: Gene Ontology causal activity model

Annotated activities:
- CDA2 has chitin deacetylase activity [mutant phenotype: PMID 9133736]
- CDA2 acts in ascospore wall assembly [genetic interaction: PMID 10544249]